MNXR199262: very-long-chain-(3R)-3-hydroxyacyl-[acyl-carrier protein] hydro-lyase (very-long-chain trans-2-enoyl-[acyl-carrier protein]-forming)

Reaction: Very-long-chain (3R)-3-hydroxyacyl-[acyl-carrier protein] = Very-long-chain trans-2-enoyl-[acyl-carrier protein] + H2O
Mass and charge balanced.
EC numbers: 4.2.1.-

The same reaction in each source database:
- KEGG R13264 (very-long-chain-(3R)-3-hydroxyacyl-[acyl-carrier protein] hydro-lyase (very-long-chain trans-2-enoyl-[acyl-carrier protein]-forming)): Very-long-chain (3R)-3-hydroxyacyl-[acyl-carrier protein] <=> Very-long-chain trans-2-enoyl-[acyl-carrier protein] + H2O
